Organism: Limosilactobacillus fermentum (strain NBRC 3956 / LMG 18251) (Lactobacillus fermentum)

Sub-pathway: malonyl-CoA from acetyl-CoA
Step 1 of 1: Acetyl-coenzyme A carboxylase carboxyl transferase subunit beta, gene accD (LAF_0318), UniProt B2GAH2, EC 2.1.3.15
  N(6)-carboxybiotinyl-L-lysyl-[protein] + acetyl-CoA = N(6)-biotinyl-L-lysyl-[protein] + malonyl-CoA [RHEA:54728]
  Cofactors: Zn(2+)
  Location: Cytoplasm
  Evidence for the pathway: by sequence model

Pathway: malonyl-CoA biosynthesis (lipid metabolism) in Limosilactobacillus fermentum (strain NBRC 3956 / LMG 18251) (Lactobacillus fermentum).
